The Gephyrin (GPHN) Family (TC 8.A.176)

Transporter Classification Database family. Class 8: Accessory Factors Involved in Transport; subclass 8.A: Auxiliary transport proteins.

8.A.76. The Gephyrin (GPHN) Family

Gephyrin (GPHN: GPH) is a microtubule-associated protein involved in membrane protein-cytoskeleton interactions. It is thought to anchor the inhibitory glycine receptor (GLYR) to subsynaptic microtubules. It also acts at inhibitory synapses, where it clusters GABA type A receptors (Dejanovic et al. 2014, Dejanovic et al. 2015). Gephyrin is essential for the formation of inhibitory synapses. It binds directly to the large cytoplasmic loop located between transmembrane helices three and four of the beta-subunit of the glycine receptor (GlyR) and to microtubules, thus promoting GlyR anchoring to the cytoskeleton and clustering in the postsynaptic membrane. Besides its structural role, gephyrin is involved in the biosynthesis of the molybdenum cofactor that is essential for all molybdenum-dependent enzymes in mammals.

Gephyrin can be divided into an N-terminal trimeric G domain and a C-terminal E domain, which are connected by a central linker region. Schrader et al. 2004 studied the in vitro interaction of gephyrin and its domains with the large cytoplasmic loop of the GlyR beta-subunit (GlyRbeta-loop). Binding of gephyrin to the GlyR is exclusively mediated by the E domain, and the binding site was mapped to one of its sub-domains (residues 496-654). A high affinity (Kd = 0.2-0.4 μM) and low affinity (Kd = 11-30 μM) binding sites for the GlyRbeta-loop were found on holo-gephyrin and the E domain, respectively, with a binding stoichiometry of two GlyRbeta-loops per E domain in both cases. Binding of the GlyRβ-loop does not change the oligomeric state of either full-length gephyrin or the isolated E domain (Schrader et al. 2004). Gephyrin dynamically regulates synaptic strength and plasticity of GABA (and probably Glycine) receptors (Pizzarelli et al. 2020). GPHN anchors synaptic GABA(A)Rs and glycine receptors (GlyRs), which are crucial for maintaining the architecture of the inhibitory postsynaptic density (iPSD) (Kasaragod and Schindelin 2019).